Class: nuclear hormone receptor

Ligands:
Approved drug: diethylstilbestrol (antagonist; pIC50 4.8-5.3; human; PMID 11297507, 11447273)
4-hydroxytamoxifen (agonist, inverse agonist; pKd 7.5; human; PMID 11447273)
4-hydroxytamoxifen (agonist, inverse agonist; pIC50 7.9; human; PMID 16307879)
DY131 (agonist; pIC50 6.2; human; PMID 15713377, 15857113)
GSK4716 (agonist; pIC50 5.7; human; PMID 15857113)
GSK5182 (agonist, inverse agonist, selective; pIC50 7.1; human; PMID 16307879)
biochanin A (agonist; human; PMID 14638870)
daidzein (agonist; human; PMID 14638870)
genistein (agonist; human; PMID 14638870)

Target: Estrogen-related receptor-γ
Family: 3B. Estrogen-related receptors
Genes: human ESRRG; mouse Esrrg; rat Esrrg